MNXR149131: alpha-N-acetylneuraminate alpha-2,8-sialyltransferase

Reaction: CMP + a ganglioside GQ1b (d18:1(4E)) = a ganglioside GT1a (d18:1(4E)) + CMP-N-acetylneuraminate
Not balanced or not checked.
Compounds:
- CMP (MNXM1103302; chebi:60377), C9H12N3O8P, charge -2, SMILES NC1=NC(=O)N([C@@H]2O[C@H](COP(=O)([O-])[O-])[C@@H](O)[C@H]2O)C=C1
- a ganglioside GQ1b (d18:1(4E)) (MNXM3909; chebi:78455), C89H143N6O55*, charge -4, SMILES [*]C(=O)N[C@@H](CO[C@@H]1O[C@H](CO)[C@@H](O[C@@H]2O[C@H](CO)[C@H](O[C@@H]3O[C@H](CO)[C@H](O)[C@H](O[C@@H]4O[C@H](CO)[C@H](O)[C@H](O[C@]5(C(=O)[O-])C[C@H](O)[C@@H](NC(C)=O)[C@H]([C@H](O)[C@@H](CO)O[C@]6(C(=O)[O-])C[C@H](O)[C@@H](NC(C)=O)[C@H]([C@H](O)[C@H](O)CO)O6)O5)[C@H]4O)[C@H]3NC(C)=O)[C@H](O[C@]3(C(=O)[O-])C[C@H](O)[C@@H](NC(C)=O)[C@H]([C@H](O)[C@@H](CO)O[C@]4(C(=O)[O-])C[C@H](O)[C@@H](NC(C)=O)[C@H]([C@H](O)[C@H](O)CO)O4)O3)[C@H]2O)[C@H](O)[C@H]1O)[C@H](O)/C=C/CCCCCCCCCCCCC
- a ganglioside GT1a (d18:1(4E)) (MNXM5618; chebi:78447), C78H127N5O47*, charge -3, SMILES [*]C(=O)N[C@@H](CO[C@@H]1O[C@H](CO)[C@@H](O[C@@H]2O[C@H](CO)[C@H](O[C@@H]3O[C@H](CO)[C@H](O)[C@H](O[C@@H]4O[C@H](CO)[C@H](O)[C@H](O[C@]5(C(=O)[O-])C[C@H](O)[C@@H](NC(C)=O)[C@H]([C@H](O)[C@@H](CO)O[C@]6(C(=O)[O-])C[C@H](O)[C@@H](NC(C)=O)[C@H]([C@H](O)[C@H](O)CO)O6)O5)[C@H]4O)[C@H]3NC(C)=O)[C@H](O[C@]3(C(=O)[O-])C[C@H](O)[C@@H](NC(C)=O)[C@H]([C@H](O)[C@H](O)CO)O3)[C@H]2O)[C@H](O)[C@H]1O)[C@H](O)/C=C/CCCCCCCCCCCCC
- CMP-N-acetylneuraminate (MNXM728327; keggG:G10616)
EC numbers: 2.4.3.8 (alpha-N-acetylneuraminate alpha-2,8-sialyltransferase)

The same reaction in each source database:
- KEGG R05995: CMP-N-acetylneuraminate + GT1a <=> CMP + GQ1b
